MED12 (mediator complex subunit 12)
Signalling relations curated in SPIKE. Organism: Homo sapiens.

- Interacts with: ESR2 [PMID 11867769]; CDK19 (Y2H) [PMID 17145710]; MED19 (Y2H) [PMID 17145710]; MED10 (Y2H) [PMID 17145710]; MED29 (Y2H) [PMID 17145710]; MED9 (Y2H) [PMID 17145710]; MED26 (Y2H) [PMID 17145710]; SOX9 [PMID 12136106]